MNXR117724: 3-ketosteroid 9alpha-monooxygenase

Reaction: 3-oxochola-1,4-dien-22-oyl-CoA (MNXM10074) + 2 a reduced ferredoxin [iron-sulfur] cluster (MNXM169) + 2 H(+) (MNXM1) + O2 (MNXM735438) = 9alpha-hydroxy-3-oxochola-1,4-dien-22-oyl-CoA (MNXM15118) + 2 an oxidized ferredoxin [iron-sulfur] cluster (MNXM178) + H2O (WATER)
Mass and charge balanced.
Compounds:
- 3-oxochola-1,4-dien-22-oyl-CoA (MNXM10074; chebi:83793), C43H60N7O18P3S, charge -4, SMILES C[C@H](C(=O)SCCNC(=O)CCNC(=O)[C@H](O)C(C)(C)COP(=O)([O-])OP(=O)([O-])OC[C@H]1O[C@@H](N2C=NC3=C2N=CN=C3N)[C@H](O)[C@@H]1OP(=O)([O-])[O-])[C@H]1CC[C@H]2[C@@H]3CCC4=CC(=O)C=C[C@]4(C)[C@H]3CC[C@]12C
- a reduced ferredoxin [iron-sulfur] cluster (MNXM169; metacycM:Reduced-ferredoxins), Fe2S2*8, charge 1, SMILES [*][*][Fe+2]1([*][*])[S-2][Fe+3]([*][*])([*][*])[S-2]1
- H(+) (MNXM1; mnx:PROTON), H, charge 1, SMILES [H+]
- O2 (MNXM735438; chebi:15379), O2, charge 0, SMILES O=O
- 9alpha-hydroxy-3-oxochola-1,4-dien-22-oyl-CoA (MNXM15118; chebi:85547), C43H60N7O19P3S, charge -4, SMILES C[C@H](C(=O)SCCNC(=O)CCNC(=O)[C@H](O)C(C)(C)COP(=O)([O-])OP(=O)([O-])OC[C@H]1O[C@@H](N2C=NC3=C2N=CN=C3N)[C@H](O)[C@@H]1OP(=O)([O-])[O-])[C@H]1CC[C@H]2[C@@H]3CCC4=CC(=O)C=C[C@]4(C)[C@@]3(O)CC[C@]12C
- an oxidized ferredoxin [iron-sulfur] cluster (MNXM178; metacycM:Oxidized-ferredoxins), Fe2S2*8, charge 2, SMILES [*][*][Fe+3]1([*][*])[S-2][Fe+3]([*][*])([*][*])[S-2]1
- H2O (WATER; mnx:WATER), H2O, charge 0, SMILES [H]O[H]
EC numbers: 1.14.15.30 (3-ketosteroid 9alpha-monooxygenase)

The same reaction in each source database:
- MetaCyc RXN-12739: 3-oxo-23,24-bisnorchol-1,4-dien-22-yl-CoA + dioxygen + 2 a reduced ferredoxin [iron-sulfur] cluster + 2 H+ => 9alpha-hydroxy-3-oxo-23,24-bisnorchol-1,4-dien-22-yl-CoA + 2 an oxidized ferredoxin [iron-sulfur] cluster + H2O
